sym-trinitrobenzene
Mus musculus, Comparative Toxicogenomics Database, MeSH C029222

Sym-trinitrobenzene results in increased expression of mRNA:
- Il10, Il12b, Il4, Nos2, Tgfb1, Tnf (PMID 15890784)
- Ifng (PMID 12901851)

Interactions in context:
- Eicosapentaenoic Acid analog inhibits the reaction [sym-trinitrobenzene results in increased expression of IL12B mRNA] (PMID 15890784)
- IL12B protein results in decreased susceptibility to sym-trinitrobenzene (PMID 11782017)
- Eicosapentaenoic Acid analog inhibits the reaction [sym-trinitrobenzene results in increased expression of NOS2 mRNA] (PMID 15890784)
- Eicosapentaenoic Acid analog inhibits the reaction [sym-trinitrobenzene results in increased expression of PTGS2 mRNA] (PMID 15890784)
- Eicosapentaenoic Acid analog inhibits the reaction [sym-trinitrobenzene results in increased expression of TNF mRNA] (PMID 15890784)
